Drug: Concizumab (USAN)
KEGG drug D11847
Also called: Concizumab (genetical recombination) (JAN); Concizumab-mtci; Alhemo (TN)

[Properties]
* Formula: C6462H10004N1712O2046S46
* Exact mass: 145795.8549
* Mol weight: 145885.89
* Type: Peptide Monoclonal antibody
* Sequence: (Heavy chain) EVQLVESGGG LVKPGGSLRL SCAASGFTFS NYAMSWVRQT PEKRLEWVAT ISRSGSYSYF PDSVQGRFTI SRDNAKNSLY LQMNSLRAED TAVYYCARLG GYDEGDAMDS WGQGTTVTVS SASTKGPSVF PLAPCSRSTS ESTAALGCLV KDYFPEPVTV SWNSGALTSG VHTFPAVLQS SGLYSLSSVV TVPSSSLGTK TYTCNVDHKP SNTKVDKRVE SKYGPPCPPC PAPEFLGGPS VFLFPPKPKD TLMISRTPEV TCVVVDVSQE DPEVQFNWYV DGVEVHNAKT KPREEQFNST YRVVSVLTVL HQDWLNGKEY KCKVSNKGLP SSIEKTISKA KGQPREPQVY TLPPSQEEMT KNQVSLTCLV KGFYPSDIAV EWESNGQPEN NYKTTPPVLD SDGSFFLYSR LTVDKSRWQE GNVFSCSVMH EALHNHYTQK SLSLSLGK (Light chain) DIVMTQTPLS LSVTPGQPAS ISCKSSQSLL ESDGKTYLNW YLQKPGQSPQ LLIYLVSILD SGVPDRFSGS GSGTDFTLKI SRVEAEDVGV YYCLQATHFP QTFGGGTKVE IKRTVAAPSV FIFPPSDEQL KSGTASVVCL LNNFYPREAK VQWKVDNALQ SGNSQESVTE QDSKDSTYSL SSTLTLSKAD YEKHKVYACE VTHQGLSSPV TKSFNRGEC (Disulfide bridge: H22-H96, H135-L219, H148-H204, H227-H'227, H230-H'230, H262-H322, H368-H426, H'22-H'96, H'135-L'219, H'148-H'204, H'262-H'322, H'368-H'426, L23-L93, L139-L199, L'23-L'93, L'139-L'199)

[Efficacy]
* Bleeding suppressant, Anti-tissue factor pathway inhibitor antibody

[Diseases]
* Hemophilia A
* Hemophilia B

[Targets]
* TFPI

[Pathways of the targets]
* Complement and coagulation cascades (hsa04610)

[Classification]
* Anatomical Therapeutic Chemical (ATC) classification > B BLOOD AND BLOOD FORMING ORGANS > B02 ANTIHEMORRHAGICS > B02B VITAMIN K AND OTHER HEMOSTATICS > B02BX Other systemic hemostatics > B02BX10 Concizumab
* USP drug classification > Blood Products and Modifiers > Blood Component Deficiency/ Replacement > Blood Component Deficiency/ Replacement, Hemophilia A > Concizumab
* USP drug classification > Blood Products and Modifiers > Blood Component Deficiency/ Replacement > Blood Component Deficiency/ Replacement, Hemophilia B > Concizumab
* Therapeutic category of drugs in Japan > 6  Agents against pathologic organisms and parasites > 63  Biological preparations > 634  Human blood preparations > 6349  Others
* Target-based classification of drugs > Peptidases and inhibitors > Peptidase inhibitors > Kunitz/BPTI family > TFPI
* New drug approvals in the USA [br08319.html] > New molecular entities and new therapeutic biological products
* New drug approvals in Europe [br08329.html] > European public assessment reports (EPAR) authorised medicine
* New drug approvals in Japan [br08318.html] > Drugs with new active ingredients
* New drug approvals in the USA, Europe and Japan [br08328.html] > Approval dates by FDA, EMA and PMDA

[Comment]
* Prevention of bleeding episodes in hemophilia A and B
* Therapeutic category: 6349
* ATC code: B02BX10
* Product: D11847<JP/US>

[Cross-references]
* CAS: 1312299-39-0
* PubChem: 433774522
